Pathway figure: FAK signaling pathways in cancer
Paper: Understanding the Roles of FAK in Cancer. Hyunho Yoon, et al. J Histochem Cytochem. 2015 Feb;63(2):114-128. PMC4305513, F1

Caption: FAK signaling pathways in cancer. Integrins, cytokine receptors (CR), growth factor receptors (GFR), and G protein-coupled receptors (GPCR) are cell-surface transmembrane receptors that relay extracellular signals to FAK. FAK activation triggers subsequent signaling cascades in various cell processes: survival signaling, growth, angiogenesis, migration, and invasion. In cancers, FAK is overexpressed and activated and it is likely that the FAK signaling pathway is deregulated in cancer cells. FAK functions in both kinase-dependent and -independent manners. Kinase-inhibited FAK goes to the nucleus and potentially regulates gene expression to affect cancer progression.
